Sprouting angiogenesis enabled by rab5c and rin2a Drer
Organism: Danio rerio
Type: Gene Ontology causal activity model

Activities:
1. activity of rab5c [mutant phenotype: PMID 33983539]
   is causally upstream of or within regulation of vascular endothelial growth factor receptor signaling pathway [mutant phenotype: PMID 33983539]
2. activity of rab5c [mutant phenotype: PMID 33983539]
   is causally upstream of or within endothelial tip cell filopodium assembly [mutant phenotype: PMID 33983539]
3. activity of rab5c [mutant phenotype: PMID 33983539]
   is causally upstream of or within regulation of cell migration involved in sprouting angiogenesis [mutant phenotype: PMID 33983539]
4. activity of rab5c [mutant phenotype: PMID 33983539]
   is causally upstream of or within regulation of Notch signaling pathway [mutant phenotype: PMID 33983539]
5. activity of rin2a [mutant phenotype: PMID 33983539]
   is causally upstream of or within regulation of vascular endothelial growth factor receptor signaling pathway [mutant phenotype: PMID 33983539]
6. activity of rin2a [mutant phenotype: PMID 33983539]
   is causally upstream of or within regulation of sprouting angiogenesis [mutant phenotype: PMID 33983539]
Other statements:
- molecular_function
- rab5c
- regulation of cell migration involved in sprouting angiogenesis

Gene products: rab5c, rin2a